cwn-1
Organism: Caenorhabditis elegans
Protein name: Protein Wnt-1

Receptors in cell-cell communication lists:
- cam-1 (Tyrosine-protein kinase receptor cam-1): listed by Armingol 2022; Wnt signaling; secreted; Wnt to Wnt-Receptor (Antagonistic activity); literature supported
- cfz-2 (Frizzled-2): listed by Armingol 2022; Wnt signaling; secreted; Wnt to Frizzled; literature supported
- lin-17: listed by Armingol 2022; Wnt signaling; secreted; Wnt to Frizzled; literature supported
- lin-18 (Inactive tyrosine-protein kinase RYK): listed by Armingol 2022; Wnt signaling; secreted; Wnt to Ryk/Derailed; literature supported
- mig-1: listed by Armingol 2022; Wnt signaling; secreted; Wnt to Frizzled; literature supported
- mom-5 (Protein mom-5): listed by Armingol 2022; Wnt signaling; secreted; Wnt to Frizzled; literature supported
- vang-1: listed by Armingol 2022; Wnt signaling; secreted; Wnt to Complex with Frizzled (Antagonistic effect); literature supported